juvenile-hormone esterase
Rhea reaction RHEA:46916

Enzyme classification: EC 3.1.1.59, juvenile-hormone esterase
Equation: juvenile hormone I + H2O = juvenile hormone I carboxylate + methanol + H(+)
Left side:
- juvenile hormone I: CHEBI:83641; formula C18H30O3, charge 0; SMILES CC/C(=C\CC/C(C)=C/C(=O)OC)CC[C@H]1O[C@@]1(C)CC
- H2O [water]: CHEBI:15377; formula H2O, charge 0; SMILES O
Right side:
- juvenile hormone I carboxylate: CHEBI:87109; formula C17H27O3, charge -1; SMILES CC/C(=C\CC/C(C)=C/C(=O)[O-])CC[C@H]1O[C@@]1(C)CC
- methanol: CHEBI:17790; formula CH4O, charge 0; SMILES CO
- H(+) [hydron]: CHEBI:15378; formula H, charge 1; SMILES [H+]
Reaction SMILES (left to right): CC/C(=C\CC/C(C)=C/C(=O)OC)CC[C@H]1O[C@@]1(C)CC.[H]O[H]>>CC/C(=C\CC/C(C)=C/C(=O)[O-])CC[C@H]1O[C@@]1(C)CC.CO.[H+]
Status: approved, chemically balanced.
Cross-references: KEGG R08149; MetaCyc RXN-16609
Comment: Cited by: "Metabolism of juvenile hormone by the epidermis of the tobacco hornworm (Manduca sexta)." Mitsui T., Riddiford L.M., Bellamy G. Insect Biochem. 9:637-643(1979)

Enzymes curated in Swiss-Prot (4 proteins, 3 organisms):
- Manduca sexta (Tobacco hawkmoth) (Tobacco hornworm): Juvenile hormone esterase (P19985; experimental)
- Heliothis virescens (Tobacco budworm moth): Juvenile hormone esterase (P12992; by similarity)
- Trichoplusia ni (Cabbage looper): Juvenile hormone esterase, isoform A (P30809; by similarity); Juvenile hormone esterase, isoform B (P30810; by similarity)

Literature: PMID:2254326, PMID:7679289
